Relations of Homo sapiens SNORD63 in Comparative Toxicogenomics Database, through Pathway Commons

SNORD63 is affected by (-)-epigallocatechin 3-gallate [PMID 22079256]; Lactic Acid [PMID 30851411]; S-(1,2-dichlorovinyl)-L-cysteine [PMID 35811015]; cisplatin [PMID 27392435]; lipopolysaccharide [PMID 35811015]; phenethyl isothiocyanate [PMID 26678675]; potassium chromate [PMID 22079256].